EC 1.1.1.247: codeinone reductase (NADPH)

Class: Oxidoreductases (EC 1.-.-.-) > Acting on the CH-OH group of donors (EC 1.1.-.-) > With NAD(+) or NADP(+) as acceptor (EC 1.1.1.-)
Reaction catalysed:
- codeine + NADP(+) = codeinone + NADPH + H(+)
Rhea reactions: codeine + NADP(+) = codeinone + NADPH + H(+) (RHEA:19209); neopine + NADP(+) = neopinone + NADPH + H(+) (RHEA:75135)
Comments:
- Catalyzes the reversible reduction of codeinone to codeine, which is a direct precursor of morphine in the opium poppy plant, Papaver somniferum.
Pathways recorded on its proteins:
- Alkaloid biosynthesis; morphine biosynthesis (5)

Swiss-Prot proteins (5 in 1 organisms):
- Papaver somniferum (Opium poppy): COR1.1 (Q9SQ70), COR1.2 (Q9SQ69), COR1.3 (Q9SQ68), COR1.4 (Q9SQ67), COR1.5 (B9VRJ2)
